Organism: Homo sapiens
Location: Cell membrane; Multi-pass membrane protein
General function: Involved in G-protein coupled receptor protein signaling pathway
Specific function: Receptor for the tridecapeptide neurotensin. It is associated with G proteins that activate a phosphatidylinositol- calcium second messenger system
Domains: 7tm_1 (PF00001)

Associated metabolites:
Calcium; Neurotensin

Gene Ontology:
Component: cell part; integral to membrane; intrinsic to membrane; membrane part
Function: neurotensin receptor activity, g-protein coupled; neuropeptide receptor activity; peptide receptor activity, g-protein coupled; peptide receptor activity; receptor activity; signal transducer activity; molecular transducer activity
Process: signaling; signaling pathway; cell surface receptor linked signaling pathway; g-protein coupled receptor protein signaling pathway

References:
PMID 11780052, PMID 8381365

Protein: Neurotensin receptor type 1 (gene NTSR1, UniProt P30989, HMDBP07853, locus 20q13); also called High-affinity levocabastine-insensitive neurotensin receptor, NT-R-1, NTR1, NTRH